Reaction: 1D-myo-inositol hexakisphosphate (MNXM1364235) + H(+) (MNXM1) + phosphate (MNXM9) = 6-diphospho-1D-myo-inositol pentakisphosphate (MNXM38670) + H2O (WATER)
Mass and charge balanced.
Compounds:
- 1D-myo-inositol hexakisphosphate (MNXM1364235; chebi:58130), C6H6O24P6, charge -12, SMILES O=P([O-])([O-])O[C@H]1[C@H](OP(=O)([O-])[O-])[C@@H](OP(=O)([O-])[O-])[C@H](OP(=O)([O-])[O-])[C@@H](OP(=O)([O-])[O-])[C@H]1OP(=O)([O-])[O-]
- H(+) (MNXM1; mnx:PROTON), H, charge 1, SMILES [H+]
- phosphate (MNXM9; chebi:43474), HO4P, charge -2, SMILES [H]OP(=O)([O-])[O-]
- 6-diphospho-1D-myo-inositol pentakisphosphate (MNXM38670; chebi:230534), C6H6O27P7, charge -13, SMILES O=P([O-])([O-])O[C@H]1[C@@H](OP(=O)([O-])[O-])[C@@H](OP(=O)([O-])[O-])[C@H](OP(=O)([O-])OP(=O)([O-])[O-])[C@@H](OP(=O)([O-])[O-])[C@@H]1OP(=O)([O-])[O-]
- H2O (WATER; mnx:WATER), H2O, charge 0, SMILES [H]O[H]

The same reaction in each source database:
- Rhea: 6-diphospho-1D-myo-inositol pentakisphosphate + H2O = 1D-myo-inositol hexakisphosphate + phosphate + H(+)

Names: diphosphoinositol-polyphosphate diphosphatase
EC numbers: 3.6.1.52 (diphosphoinositol-polyphosphate diphosphatase)
Source identifiers: Rhea 79703
MetaNetX MNXR203076
